Pathway: protein pupylation
Organism: Thermobifida fusca (strain YX)

Class: Protein modification

Member: Pup--protein ligase, gene pafA (Tfu_1788), UniProt Q47NZ6, EC 6.3.1.19
  ATP + [prokaryotic ubiquitin-like protein]-L-glutamate + [protein]-L-lysine = ADP + phosphate + N(6)-([prokaryotic ubiquitin-like protein]-gamma-L-glutamyl)-[protein]-L-lysine.
  Function: Catalyzes the covalent attachment of the prokaryotic ubiquitin-like protein modifier Pup to the proteasomal substrate proteins, thereby targeting them for proteasomal degradation. This tagging system is termed pupylation. The ligation reaction involves the side-chain carboxylate of the C-terminal glutamate of Pup and the side-chain amino group of a substrate lysine.
  Evidence for the pathway: by sequence model
